GH-RH(1-29), desaminotyrosyl(1)-ornithyl(12,21)-alpha-aminobutryic acid(15)-norleucyl(27)-aspartyl(28)-agmatine(29)-
Homo sapiens, Comparative Toxicogenomics Database, MeSH C587256

Interactions in context:
- [GH-RH(1-29), desaminotyrosyl(1)-ornithyl(12,21)-alpha-aminobutryic acid(15)-norleucyl(27)-aspartyl(28)-agmatine(29)- binds to and results in increased activity of GHRH protein] which results in decreased susceptibility to plY protein, Streptococcus pneumoniae (PMID 22308467)
- [GH-RH(1-29), desaminotyrosyl(1)-ornithyl(12,21)-alpha-aminobutryic acid(15)-norleucyl(27)-aspartyl(28)-agmatine(29)- binds to and results in increased activity of GHRH protein] which results in increased abundance of Cyclic AMP (PMID 22308467)

Effects on cell and tissue processes:
- [GH-RH(1-29), desaminotyrosyl(1)-ornithyl(12,21)-alpha-aminobutryic acid(15)-norleucyl(27)-aspartyl(28)-agmatine(29)- binds to and results in increased activity of GHRH protein] which affects regulation of myosin light chain kinase activity, in Lung, Microvessels, Endothelial Cells, Cells, Cultured (PMID 22308467)
- [[GH-RH(1-29), desaminotyrosyl(1)-ornithyl(12,21)-alpha-aminobutryic acid(15)-norleucyl(27)-aspartyl(28)-agmatine(29)- binds to and results in increased activity of GHRH protein] which results in increased abundance of Cyclic AMP] inhibits the reaction [plY protein, Streptococcus pneumoniae results in decreased sodium ion import across plasma membrane], in Lung, Epithelial Cells, Cell Line, Tumor (PMID 22308467)
